Curated chemical-gene interactions, Comparative Toxicogenomics Database
Organism: Mus musculus

The compound results in decreased expression of mRNA:
- Acta1, Actc1, Des, Mef2c, Myh4, Myl1, Myod1, Pdlim3, Pvalb, Tagln, Tnnc2, Tnni2, Tnnt3 (PMID 16003237)

Compound: BXL628 (MeSH C487049)
